Organism: Bacillus subtilis 168
Source: SubtiWiki functional category

Genes and their functions:
- clpC (BSU_00860): protein degradation, positive regulator of autolysin (lytC and lytD) synthesis
   product: AAA unfoldase, ATPase subunit of the clpC-clpP protease
   reaction: ATPase/chaperone
   modification: phosphorylated on Arg-5 and Arg-254 [PMID 22517742]; phosphorylated on Arg-70 [PMID 31221751]
   localization: cytoplasmic polar clusters, excluded from the nucleoid, induced clustering upon heatshock, colocalization with clpP [PMID 18786145]; forms foci coincident with nucleoid edges, usually near cell poles [PMID 18689473]
- clpE (BSU_13700): protein degradation
   product: AAA unfoldase, ATPase subunit of the clpE-clpP protease
   reaction: ATPase/chaperone
   localization: localization in cytoplasmic polar clusters, excluded from the nucleoid, colocalization with clpP Pubmed; forms foci coincident with nucleoid edges, usually near cell poles [PMID 18689473]
- clpP (BSU_34540): protein degradation
   product: ATP-dependent Clp protease proteolytic subunit
   EC: 3.4.21.92
   reaction: Hydrolysis of proteins to small peptides in the presence of ATP and magnesium. Alpha-casein is the usual test substrate. In the absence of ATP, only oligopeptides shorter than five residues are hydrolyzed (such as succinyl-Leu-Tyr-|-NHMec, and Leu-Tyr-Leu-|-Tyr-Trp, in which cleavage of the -Tyr-|-Leu- and -Tyr-|-Trp bonds also occurs) (according to UniProt); antibiotic-activated clpP unfolds ftsZ for N-terminal degradation [PMID 32605984]
   effectors: the novel antibiotic ADEP (acyldepsipeptides) dysregulates clpP activity and allows ftsZ degradation in the absence of an ATPase subunit (clpC, clpE, or clpX) [PMID 21969594]
   modification: phosphorylated on Arg-13 [PMID 22517742]
   localization: cytoplasmic polar clusters, excluded from the nucleoid, induced clustering upon heat shock, colocalization with clpX, clpC and clpE [PMID 18786145, 18689473]
- clpQ (BSU_16150): protein degradation
   product: two-component ATP-dependent protease
   localization: cytoplasm, forms small foci, usually positioned near the cell membrane, formation of foci depends on the presence of the cognate ATPase clpY [PMID 18689473]
- clpX (BSU_28220): protein degradation
   product: AAA unfoldase, ATP-dependent Clp protease, ATP-binding subunit
   reaction: ATPase/chaperone
   localization: cytoplasmic polar clusters, excluded from the nucleoid, induced clustering upon heat shock, colocalization with clpP [PMID 18786145, 18689473]
- clpY (BSU_16160): protein degradation
   product: two-component ATP-dependent protease, ATPase subunit
- ctpA (BSU_19590): unknown
   product: carboxy-terminal processing protease
   reaction: digestion of yneA [PMID 29979679]; The enzyme shows specific recognition of a C-terminal tripeptide, Xaa-Yaa-Zaa, in which Xaa is preferably Ala or Leu, Yaa is preferably Ala or Tyr, and Zaa is preferably Ala, but then cleaves at a variable distance from the C-terminus. A typical cleavage is -Ala-Ala-|-Arg-Ala-Ala-Lys-Glu-Asn-Tyr-Ala-Leu-Ala-Ala (according to UniProt).
   localization: cell membrane, with extracellular protease domain [PMID 30315724]
- ctpB (BSU_35240): control of sigK activation
   product: carboxy-terminal processing serine protease, cleaves spoIVFA
   reaction: The enzyme shows specific recognition of a C-terminal tripeptide, Xaa-Yaa-Zaa, in which Xaa is preferably Ala or Leu, Yaa is preferably Ala or Tyr, and Zaa is preferably Ala, but then cleaves at a variable distance from the C-terminus. A typical cleavage is -Ala-Ala-|-Arg-Ala-Ala-Lys-Glu-Asn-Tyr-Ala-Leu-Ala-Ala (according to UniProt)
   effectors: substrate binding of CtpB induces opening of the PDZ gate and protease activation [PMID 24243021]; ctpB acts in concert with a second signaling protease, spoIVB [PMID 24243021]
   localization: intracellular space between the mother cell and the forespore [PMID 24243021]
- ctsR (BSU_00830): regulation of protein degradation
   product: transcription repressor
   effectors: CtsR is inactivated by heat, heat sensing requires Gly-64 [PMID 20852588]; non-phosphorylated mcsB targets CtsR for degradation [PMID 20852588]; regulated proteolysis by clpP/clpC [PMID 11179229, 16163393, 17380125]
   modification: phosphorylated on Arg-55 (phosphorylation serves as tag for degradation by clpC-clpP) [PMID 27749819]; phosphorylation of a tyrosine residue by mcsB [PMID 14984053]; recently, it was reported that CtsR is phosphorylated by mcsB on Arg-62 rather than on a tyrosine residue [PMID 19498169]; in addition, Arg-15 was reported to be a phosphorylation site [PMID 22517742]
- ddcP (BSU_15050): degradation of yneA
   product: DNA damage checkpoint recovery protease
   localization: cell membrane, with extracellular protease domain [PMID 30315724]
- epeP (BSU_40160): control of liaR-liaS activity
   product: membrane protease
   reaction: processing of modified epeX, results in mature peptide (residues 33-49) [PMID 28644475]
   localization: cell membrane [PMID 10092453]
- ftsH (BSU_00690): cell division, sporulation initiation
   product: ATP-dependent metalloprotease
   reaction: degrades spo0E and spo0M, resulting in reduced sporulation frequency in a ftsH mutant [PMID 22142536]; ftsH is involved in the degradation of ezrA [PMID 24222488]; degrades spoIIE [PMID 26465112]
   effectors: protease activity is controlled by the interaction with the flottilins floA and floT [PMID 24222488]
   localization: cell membrane [PMID 18763711]; preferentially at the division septum [PMID 22882210]; forms some foci in the membrane [PMID 22882210]
- htpX (BSU_13490): quality control of membrane proteins
   product: membrane protease
   localization: cell membrane (according to UniProt)
- immA (BSU_04810): control of immR activity
   product: site-specific protease
- ipi (BSU_11130): control of intracellular proteolysis
   product: intracellular proteinase inhibitor
   localization: cytoplasm (according to Swiss-Prot)
- ispA (BSU_13190): protein degradation
   product: intracellular serine protease
   localization: cytoplasm (according to Swiss-Prot)
- lonA (BSU_28200): protein quality control, control of swarming motility
   product: class III heat-shock ATP-dependent protease
   reaction: Hydrolysis of proteins in presence of ATP (according to UniProt); inhibits swarming motility by preventing accumulation of SwrA in liquid medium [PMID 25538299]
   localization: coincident with the nucleoid during normal growth and localized to the forespore during development [PMID 18689473]
- lonB (BSU_28210): protein quality control
   product: Lon-like ATP-dependent protease
   reaction: Hydrolysis of proteins in presence of ATP (according to UniProt)
   localization: localized to the forespore membrane early in development, followed by localization throughout the forespore later in development [PMID 18689473]
- mdfA (BSU_11410): control of clpC-clpP-mediated degradation of metabolic enzymes in the forespore
   product: metabolic differentiation factor A, adaptor protein
   reaction: targets citZ for clpC-clpP-dependent degradation in the forespore [PMID 40086876]
   localization: peripheral forespore membrane protein [PMID 40086879]; forespore cytoplasm [PMID 40086876]
- mecA (BSU_11520): control of comK degradation, regulation of competence
   product: adaptor protein
   reaction: recruits protein for degradation by clpC-clpP [PMID 12598648]; inhibits transcription activation of spo0A-P (in complex with clpC) [PMID 29446505]
- mlpA (BSU_16710): control of proteolytic activity
   product: specific processing protease
- prp (BSU_27950): maturation of ribosomal protein L27
   product: ribosomal protein L27 cysteine protease
   reaction: N-terminal cleavage of ribosomal protein L27 [PMID 25388641]
   essential: yes
- prsW (BSU_22940): control of SigW activity
   product: protease
   localization: membrane [PMID 17020587]
- rasP (BSU_16560): control of cell division, and sigV and sigW activity
   product: intramembrane protease
   reaction: cleaves ftsL, rsiV and rsiW; cleaves signal peptides after release of the secreted proteins [PMID 21810987]
   localization: cell membrane [PMID 18763711]
- rfaA : control of fatty acid biosynthesis
- rfaB (BSU_15830): unknown
- spxH (BSU_11550): stimulation of spx degradation
   product: adaptor protein
   reaction: adaptor protein for clpX-clpP-catalyzed spx degradation [PMID 19074380]
   cofactors: contains Zn atoms (coordinated by the N-terminal His-rich region) [PMID 19074380]
   effectors: spxH aggregates under stress conditions, resulting in the inability to bind to spx, and therefore in stabilization of spx [PMID 37330636, 25353645]; Zn atom is released upon treatment with strong oxidants [PMID 19074380]; interaction with yirB inhibits the formation of a complex with spx [PMID 21378193]
   localization: cytosolic protein; aggregates localize at nucleoid-free regions of the cell [PMID 37330636]; associated with injected phage DNA through its DNA-binding domain [PMID 40644298]
- yirB (BSU_33029): control of spx proteolysis
   product: anti-adaptor protein
   reaction: prevention of the spxH-spx interaction [PMID 21378193]
- ypbH (BSU_22970): unknown
   product: putative adaptor protein
- ypwA (BSU_22080): unknown
   product: M32 carboxypeptidase
   reaction: Release of a C-terminal amino acid with broad specificity, except for -Pro (according to UniProt)
   localization: cytoplasm (according to Swiss-Prot)
- yqgP (BSU_24870): cell division
   product: intramembrane protease
   reaction: Cleaves type-1 transmembrane domains using a catalytic dyad composed of serine and histidine that are contributed by different transmembrane domains (according to UniProt); cleavage of mgtE between its first and second trans-membrane helix at low magnesium concentration or high manganese or zinc concentrations to prevent uptake of toxic metal ions [PMID 31930742]; acts as adapter protein for ftsH [PMID 31930742]
   effectors: Mn2+ and Zn2+ bind to the N-terminal cytosolic domain of YqgE to stimulate mgtE degradation [PMID 31930742]
   localization: cell membrane [PMID 22921757]
- yraA (BSU_27020): detoxification of methylglyoxal
   product: glyoxalase III-like enzyme
   reaction: methylglyoxal - D-lactate [PMID 24330391]

Category: Additional proteins involved in proteolysis

Parent categories: Information processing > Protein synthesis, modification and degradation > Proteolysis
